geddate (cpd25296) in ModelSEED biochemistry

formula C34H67O2, charge -1, mass 508.0; SMILES CCCCCCCCCCCCCCCCCCCCCCCCCCCCCCCCCC(=O)[O-]; InChIKey UTGPYHWDXYRYGT-UHFFFAOYSA-M

Synonyms: geddic acid; tetratriacontanoate; tetratriacontanoic acid

MetaCyc CPD-8461

Formed in:
- H2O + NADP + tetratriacontanal => NADPH + 2 H+ + geddate (rxn36560, EC 1.2.1.5)
- H2O + NAD + tetratriacontanal => NADH + 2 H+ + geddate (rxn36561, EC 1.2.1.5)